Regulon: LexA regulon
Organism: Clostridium beijerincki NCIMB 8052
Source: RegPrecise 3
Regulator type: Transcription factor
Regulation mode: repressor
Size: 7 genes in 5 operons
Method: comparative genomics reconstruction; positions are relative to the first gene's start codon
Biological process: SOS response
Effector: DNA damage
Regulator family: LexA
Regulator locus tag: Cbei_2561
Regulog: LexA - Clostridia-1

Regulated operons:
Operon recA
  Site: TAGAACATAAGTTCGA at -38 (score 5.1)
  recA (Cbei_1216): Recombination protein A
Operon lexA
  Site: TAGAACACAAGTTTGC at -68 (score 4.3)
  lexA (Cbei_2561): SOS-response repressor and protease LexA (EC 3.4.21.88)
Operon Cbei_0030
  Sites: GTGAACATATGTTCTG at -61 (score 4.7); ATGAACATATGTTTGC at -32 (score 4.8)
  Cbei_0030: hypothetical protein
Operon uvrB-uvrA
  Site: ACGAATGTCTGTTCGG at -31 (score 4.3)
  uvrB (Cbei_4864): Excinuclease ABC subunit B
  uvrA (Cbei_4863): Excinuclease ABC subunit A
Operon PF06114-Cbei_0878
  Site: TTGAACATACGTTCTT at -65 (score 4.7)
  PF06114 (Cbei_0879): Protein of unknown function DUF955
  Cbei_0878: Cassette chromosome recombinase B
